MNXR191717: reaction in the MetaNetX namespace

Reaction: indole-3-ethanol (MNXM1686) + a reduced two electron carrier (MNXM36) + O2 (MNXM735438) = (indol-3-yl)glycol (MNXM8732) + Acceptor (MNXM8975) + H2O (WATER)
Not balanced or not checked.
Compounds:
- indole-3-ethanol (MNXM1686; chebi:17890), C10H11NO, charge 0, SMILES OCCC1=CNC2=C1C=CC=C2
- a reduced two electron carrier (MNXM36; metacycM:Donor-H2), H4*, charge 0, SMILES [H][*]([H])([H])[H]
- O2 (MNXM735438; chebi:15379), O2, charge 0, SMILES O=O
- (indol-3-yl)glycol (MNXM8732; metacycM:INDOLE-3-GLYCOL), C10H11NO2, charge 0, SMILES OC[C@H](O)C1=CNC2=C1C=CC=C2
- Acceptor (MNXM8975; keggC:C00028)
- H2O (WATER; mnx:WATER), H2O, charge 0, SMILES [H]O[H]
EC numbers: 1.13.99.-

The same reaction in each source database:
- ModelSEED rxn40665: O2 + Tryptophol + Donor-H2 = H2O + Acceptor + indole-3-glycol
